Relations of Homo sapiens REREP3 in Comparative Toxicogenomics Database, through Pathway Commons

REREP3 is affected by bisphenol A [PMID 31601247].